Reaction: Acetoacetyl-CoA + 3-Hydroxypropanoate <-> Acetoacetate + 3-Hydroxypropanoyl-CoA (SABIO-RK)
MetaNetX Reaction: MNXR130270

Clostridium sp.: butyrate---acetoacetate CoA-transferase (EC 2.8.3.9). Source: Butyryl-CoA:Acetoacetate CoA-transferase from a Lysine-fermenting Clostridium (PMID 624727).
  - Acetoacetyl-CoA + 3-Hydroxypropanoate => 3-Hydroxypropanoyl-CoA + Acetoacetate; cofactor Mg2+; rate law Ping Pong; pH 8.1, 25 °C; concentration(unknown compound) 1.2e-05 to 0.00024 mg/ml, concentration(Mg2+) 0.02 M, Km(3-Hydroxypropanoate) 0.25 M, concentration(Acetoacetyl-CoA) 5e-05 M, concentration(3-Hydroxypropanoate) 0 to 0.01 M